MNXR151349: reaction in the MetaNetX namespace

Reaction: H(+) (MNXM1) + N-carbamoyl-D-phenylglycine (MNXM731433) = Phenylhydantoin (MNXM732334) + H2O (WATER)
Mass and charge balanced.
Compounds:
- H(+) (MNXM1; mnx:PROTON), H, charge 1, SMILES [H+]
- N-carbamoyl-D-phenylglycine (MNXM731433; chebi:140758), C9H9N2O3, charge -1, SMILES NC(=O)N[C@@H](C(=O)[O-])C1=CC=CC=C1
- Phenylhydantoin (MNXM732334; sabiorkM:28707), C9H8N2O2, charge 0, SMILES O=C1N=C(O)CN1C1=CC=CC=C1
- H2O (WATER; mnx:WATER), H2O, charge 0, SMILES [H]O[H]
EC numbers: 3.5.2

The same reaction in each source database:
- SABIO-RK 13335: H2O + Phenylhydantoin = N-Carbamoyl-D-phenylglycine
